N-(4-aminobenzoyl)-L-glutamate (cpd40098) in ModelSEED biochemistry

formula C12H12N2O5, charge -2; SMILES Nc1ccc(C(=O)N[C@@H](CCC(=O)[O-])C(=O)[O-])cc1; InChIKey GADGMZDHLQLZRI-VIFPVBQESA-L

Synonyms: (2S)-2-[(4-aminobenzoyl)amino]pentanedioate; N-(4-aminobenzoyl)-L-glutamic acid(2-); p-aminobenzoyl-glutamate; para-aminobenzoyl-glutamate

ChEBI 60903

Formed in:
- H+ [inside] + N-(4-aminobenzoyl)-L-glutamate [inside] <=> H+ [outside] + N-(4-aminobenzoyl)-L-glutamate [outside] (rxn49838)
- N-(4-aminobenzoyl)-L-glutamate [inside] <=> N-(4-aminobenzoyl)-L-glutamate [outside] (rxn50337)
Consumed in:
- H2O + N-(4-aminobenzoyl)-L-glutamate <=> L-Glutamate + ABEE (rxn50397)